# 1-Chloro-2,2-bis(4'-chlorophenyl)ethylene + Reduced acceptor + 2 H+ <=> 1-Chloro-2,2-bis(4'-chlorophenyl)ethane + Acceptor
KEGG reaction R05255

## Equation
1-Chloro-2,2-bis(4'-chlorophenyl)ethylene + Reduced acceptor + 2 H+ <=> 1-Chloro-2,2-bis(4'-chlorophenyl)ethane + Acceptor

## Compounds
- Acceptor (C00028)
- Reduced acceptor (C00030)
- H+ (C00080, H)
- 1-Chloro-2,2-bis(4'-chlorophenyl)ethylene (C06637, C14H9Cl3)
- 1-Chloro-2,2-bis(4'-chlorophenyl)ethane (C06638, C14H11Cl3)

## Substrate-product pairs
- 1-Chloro-2,2-bis(4'-chlorophenyl)ethylene / 1-Chloro-2,2-bis(4'-chlorophenyl)ethane (RC00266)
